yybP-ykoY regulon
Shewanella baltica OS155, RegPrecise 3

Regulator family: RF00080
Regulog: yybP-ykoY - Shewanellaceae
Regulator type: RNA regulatory element
Size: 1 genes in 1 operons
Method: comparative genomics reconstruction; positions are relative to the first gene's start codon

Regulated operons:
Operon COG2119
  Element: CCACCTCGCTTCGGG... at -195 (score 50.4)
  COG2119 (Sbal_0895): Predicted memrane protein, COG2119
